Late endosomal microautophagy

Organism: Homo sapiens
Source: Reactome R-HSA-9615710; GO: late endosomal microautophagy (GO:0061738)

Microautophagy (MI) is a non-selective autophagic pathway that involves internalisation of cytosolic cargo through invaginations of the lysosomal membrane. MI can be induced by nitrogen starvation and complements other related self-eating processes such as Macroautophagy (MA) and Chaperone Mediated Autophagy (CMA). MI can degrade cell organelles and bulk cytosolic proteins directly via the lysosome and late endosome. MI can also target substrates with KFERQ motifs with the help of HSPA8 (Li W W et al. 2012).
Evidence (PubMed): 22080117

Parent pathway: Autophagy

Steps in order:

Step 1. HSPA8 binds substrate
Reaction: Substrates for chaperone mediated autophagy + HSPA8(2-646) => HSPA8 bound autophagic substrates
Takes place in: cytosol
Intracellular proteins are targeted for proteolytic degradation in the lysosome with the aid of chaperones. Heat shock cognate 71 kDa protein (HSPA8) acts as the constitutive chaperone that binds substrate proteins in the cytosol. HSPA8 recognizes a motif based on the charge of the amino acids (Chiang H et al. 1989, Dice JF et al. 1990). This allows the motif to have multiple sequence possibilities and also create a motif through post-translational modifications such as phosphorylation and acetylation. Once bound with HSPA8, the substrates are targeted to the lysosome or endosome.
Where:
  Substrates for chaperone mediated autophagy = any of HBB, RNASE1, Phosphorylated PLINs from lipid droplet surface, Poly-vimentin:PolyUb-Misfolded Proteins:HDAC6
  Phosphorylated PLINs from lipid droplet surface = any of p-PLIN2, p-PLIN3
  p-PLIN2: with phosphorylated residue
  p-PLIN3: with phosphorylated residue
  Poly-vimentin:PolyUb-Misfolded Proteins:HDAC6 = complex of Poly-vimentin, PolyUb-Misfolded Proteins:HDAC6
  PolyUb-Misfolded Proteins:HDAC6 = complex of PolyUb-Misfolded Proteins, HDAC6
  PolyUb-Misfolded Proteins = any of PolyUb-Misfolded cilia proteins, PolyUb-misfolded nascent CFTR, PolyUb-L166P PARK7
  PolyUb-Misfolded cilia proteins = any of PolyUb-Misfolded ARL13B, PolyUb-Misfolded CETN1, PolyUb-Misfolded IFT88, PolyUb-Misfolded PCNT
  PolyUb-Misfolded ARL13B: with ubiquitinylated lysine
  PolyUb-Misfolded CETN1: with ubiquitinylated lysine
  PolyUb-Misfolded IFT88: with ubiquitinylated lysine
  PolyUb-Misfolded PCNT: with ubiquitinylated lysine
  PolyUb-misfolded nascent CFTR = complex of misfolded CFTR, ubiquitin
  ubiquitin = any of RPS27A(1-76), UBA52(1-76), UBB(1-76), UBB(77-152), UBB(153-228), UBC(1-76), UBC(77-152), UBC(153-228), UBC(229-304), UBC(305-380), UBC(381-456), UBC(457-532), UBC(533-608), UBC(609-684)
  PolyUb-L166P PARK7: with ubiquitinylated lysine
  HSPA8 bound autophagic substrates = complex of Substrates for chaperone mediated autophagy, HSPA8(2-646)
Evidence (PubMed): 25961502, 2799391, 2204156
Follows, from another pathway: Aggresome dissociates from dynein and microtubule (in Aggrephagy); p-PLINs translocate from lipid droplet surface to cytosol (in Lipophagy); HSPA8 dissociates from LAMP2A-bound substrate (in Chaperone Mediated Autophagy); HSPA8 dissociates from LAMP2a (in Chaperone Mediated Autophagy)
Next: step 2
Leads on, in another pathway, to: HSPA8:Substrate binds LAMP2a (in Chaperone Mediated Autophagy)

Step 2. HSPA8:substrate binds late endosomal phospholipids
Reaction: HSPA8 bound autophagic substrates [cytosol] + PL [late endosome membrane] => PL:HSPA8:Autophagy substrate [late endosome membrane]
Microautophagy (MI) can target KFERQ motif containing protein substrates to endosomal degradation. Upon binding with HSPA8, substrates are transported from the cytosol to late endosomes. Here, HSPA8 binds with the phospholipids on the late endosomal membrane. This interaction facilitates the vesicle-mediated transport of HSPA8:substrate complex into the late endosomes for degradation (Sahu R et al. 2011). Experiments confirming this interaction were performed in mouse cells.
Where:
  PL = phospholipid
  PL:HSPA8:Autophagy substrate = complex of HSPA8 bound autophagic substrates, PL
Evidence (PubMed): 21238931
Next: step 3

Step 3. Substrate translocates into late endosomal lumen
Reaction: PL:HSPA8:Autophagy substrate [late endosome membrane] => PL:HSPA8:Autophagy substrate [late endosome lumen]
Activators (+): ESCRT-I [endosome membrane] | ESCRT-III [endosome membrane]
In addition to bulk protein degradation, Microautophagy (MI) can also target KFERQ motif protein substrates similar to Chaperone Mediated Autophagy (CMA). However, MI is distinct from CMA in that it occurs during late endosomes/multivesicular bodies formation. Upon binding with Hspa8, substrates are transported from the cytosol to late endosomes. HSPA8 binds with the phospholipids on the late endosomal membrane. Subsequently, the substrate is transported into the lumen via endosomal sorting complexes required for transport (ESCRTI and ESCRTIII systems) (Sahu R et al. 2011). This event is represented as a black box since the precise molecular mechanism of the substrate transport into the endosomal lumen is unclear. Experiments confirming this event were performed in mouse.
Where:
  ESCRT-I = complex of VPS28, VPS37, TSG101, MVB12,UBAP1
  VPS37 = any of VPS37A, VPS37B, VPS37C, VPS37D
  MVB12,UBAP1 = any of MVB12, UBAP1
  MVB12 = any of MVB12A, MVB12B
  ESCRT-III = complex of CHMP6, CHMP7, CHMP4, CHMP2, CHMP3
  CHMP4 = any of CHMP4A, CHMP4B, CHMP4C
  CHMP2 = any of CHMP2A, CHMP2B
Evidence (PubMed): 21238931

Members (33): ARL13B, CETN1, CFTR, CHMP2A, CHMP2B, CHMP3, CHMP4A, CHMP4B, CHMP4C, CHMP6, CHMP7, HBB, HDAC6, HSPA8, IFT88, MVB12A, MVB12B, PARK7, PCNT, PLIN2, PLIN3, RNASE1, RPS27A, TSG101, UBA52, UBAP1, UBB, UBC, VPS28, VPS37A, VPS37B, VPS37C, VPS37D